Organism: Mus musculus

Receptors in cell-cell communication lists:
Brs3 (Bombesin receptor subtype-3): listed by OmniPath ligrecextra; PMID 9920658, 8383682
Grpr (Gastrin-releasing peptide receptor): listed by OmniPath ligrecextra; stimulation; PMID 10454496, 21729729, 19463875, 7838118, 1720612, 1655761
Nmbr (Neuromedin-B receptor): listed by OmniPath ligrecextra; stimulation; PMID 8392057, 10454496, 7838118, 8253343, 15169928, 10544247, 21729729, 25976083, 11313903, 18055507, 1655761

Ligand: D3Z621